Curated chemical-gene interactions, Comparative Toxicogenomics Database
Organism: Homo sapiens

Effects on cell and tissue processes:
- the compound results in increased cellular response to DNA damage stimulus, in Spleen, Lymphocytes, Cell Line (PMID 19591892)
- [the compound co-treated with polyethoxylated castor oil co-treated with dodecylbenzenesulfonic acid co-treated with naphtha] affects plasma membrane organization, in Caco-2 Cells (PMID 34417632)
- [the compound co-treated with polyethoxylated castor oil co-treated with dodecylbenzenesulfonic acid co-treated with naphtha] results in increased positive regulation of cell death, in Caco-2 Cells (PMID 34417632)
- [the compound co-treated with polyethoxylated castor oil co-treated with dodecylbenzenesulfonic acid] results in increased positive regulation of cell death, in Caco-2 Cells (PMID 34417632)
- the compound results in increased transepithelial transport, in Caco-2 Cells (PMID 34417632)
- [the compound results in increased transepithelial transport] which results in increased secretion of 4,5-amino-3,5-dichloro-6-fluoro-2-pyridinyloxyacetic acid, in Caco-2 Cells (PMID 34417632)
- [the compound results in increased transepithelial transport] which results in increased secretion of the compound, in Caco-2 Cells (PMID 34417632)
- [polyethoxylated castor oil co-treated with dodecylbenzenesulfonic acid] affects the reaction [the compound results in increased transepithelial transport], in Caco-2 Cells (PMID 34417632)
- [polyethoxylated castor oil co-treated with dodecylbenzenesulfonic acid] affects the reaction [[the compound results in increased transepithelial transport] which results in increased secretion of 4,5-amino-3,5-dichloro-6-fluoro-2-pyridinyloxyacetic acid], in Caco-2 Cells (PMID 34417632)
- [polyethoxylated castor oil co-treated with dodecylbenzenesulfonic acid] affects the reaction [[the compound results in increased transepithelial transport] which results in increased secretion of the compound], in Caco-2 Cells (PMID 34417632)

Compound: fluroxypyr methylheptyl ester (MeSH C078450)
